# Beradilol monoethyl maleate (JAN)
KEGG drug D09843
Also called: TZC-5665

Properties
  Formula: C25H30ClN5O3. C6H8O4
  Exact mass: 627.246
  Mol weight: 628.1157

Efficacy
  Vasodilator, beta-Adrenergic receptor antagonist, Phosphodiesterase inhibitor

Targets
  PDE3
  ADRB

Pathways of the targets
  Adrenergic signaling in cardiomyocytes (hsa04261)

Interactions
  Drug interaction

Class
  Cardiovascular agent
  DG01466  Adrenergic receptor antagonist
  DG01464  beta-Adrenergic receptor antagonist (Beta blocker)

Classification
  Drug groups > Cardiovascular agent > DG01466  Adrenergic receptor antagonist > DG01464  beta-Adrenergic receptor antagonist (Beta blocker)
  Target-based classification of drugs > G Protein-coupled receptors > Rhodopsin family > Adrenaline > ADRB
  Target-based classification of drugs > Enzymes > Hydrolases (EC3) > Phosphodiesterases > PDE3

Comment
  Pyridazinone derivative

Cross-references
  CAS: 114856-47-2
  PubChem: 124490582
  LigandBox: D09843
